COX7A2L: pathway-derived functional interactions
Reactome functional interaction network. Organism: Homo sapiens.

COX7A2L inhibits (-) and is acted on by [activation, inhibition] HIGD1C.
COX7A2L is acted on by [activation] HIGD1A, HIGD2A, RAB5IF.
COX7A2L is functionally linked, without direction, to [catalysis, inhibition] CYCS.
COX7A2L is functionally linked, without direction, to [same complex, same reaction, shared input] COX4I1, COX4I2, COX5A, COX6A1, COX6A2, COX6B1, COX6B2, COX6C, COX7B, COX7C, COX8A, COX8C, MT-CO1, MT-CO2, MT-CO3, NDUFA4.
COX7A2L is functionally linked, without direction, to [same complex, same reaction] COX5B.
COX7A2L is functionally linked, without direction, to [same reaction] COX7A1, COX7A2.
COX7A2L is functionally linked, without direction, to [shared input] CMC1, COA1, COA3, COX14, SMIM20, SURF1.